Candidate Homo sapiens genes, from OCR of the figure and alias matching: EPHA1, MAPK1, MAPK3, MAPK11, MAPK12, MAPK13, MAPK14, MAPK8, MAPK9, MAPK10, EPHB2, PIK3CA, PIK3CB, PIK3CD, PIK3CG, PIK3R3, PIK3R4, PIK3R5, PIK3R6, PIK3R1, PIK3R2, AKT1, AKT2, AKT3, WNT1, WNT2, WNT2B, WNT3, WNT3A, WNT4, WNT6, WNT7A, WNT7B, WNT8A, WNT8B, WNT9A, WNT9B, WNT10A, WNT10B, WNT11, WNT16, WNT5A, WNT5B

Caption: Eph signaling, and pathways involved in colorectal cancer (CRC) progression. Eph receptors participate in intricate crosstalk with various oncogenic pathways, crucially shaping the initiation and perpetuation of CRC. Upon ligand binding, Eph receptors can initiate “forward signaling,” influencing cell repulsion, migration, and invasion—key processes in CRC metastasis. Additionally, EphB receptors can engage in “reverse signaling,” transmitting signals to neighboring or ligand-expressing cells, thereby impacting cell adhesion, migration, and tissue architecture, further influencing CRC progression. Eph receptors are involved in the activation of the MAPK pathway, a signaling cascade pivotal for regulating cell growth, proliferation, and survival. This interaction often promotes tumor growth and metastasis in CRC. Furthermore, Eph receptors modulate the WNT/β-catenin pathway, a central player in CRC pathogenesis. Dysregulation of WNT/β-catenin signaling, along with the JAK-STAT pathway, can fuel aberrant cell proliferation and contribute to CRC formation. Moreover, Eph receptors activate the phosphoinositide 3-kinase (PI3K) signaling pathway, closely linked to cell survival, growth, and angiogenesis. Dysregulation of this pathway may fuel CRC development and confer resistance to therapy. Understanding the intricate interplay between Eph signaling and these pathways is paramount in deciphering the complexities of CRC progression and may offer promising targets for therapeutic intervention. Detailed structural analysis of Eph receptors reveals three distinct regions: (1) Extracellular region, comprising a ligand-binding domain, cysteine-rich domain, and two fibronectin-III like domains; (2) Transmembrane domain; and (3) Intracellular region, consisting of a kinase domain, sterile alpha motif (SAM), and a PDZ binding motif. Both ephrinA (anchored by GPI) and ephrinB (transmembrane) ligands engage with the ligand-binding domain of the Eph receptor.
Paper: Potential role of the Eph/ephrin system in colorectal cancer: emerging druggable molecular targets. João Figueira Scarini, et al. Front Oncol. 2024;14:1275330. PMC11033724, F1
Pathway figure: Role of the Eph/ephrin system in colorectal cancer: emerging druggable molecular targets
